Pathway figure: Genetically encoded biosensor-based directed evolution
Paper: Genetically Encoded Biosensor Engineering for Application in Directed Evolution. Yin Mao, et al. J Microbiol Biotechnol. 2023 Oct 28;33(10). PMC10619561, F2
Candidate Homo sapiens genes, from OCR of the figure and alias matching: EMSLR, OPA1, LINC02702, TUBE1, TRIM27

Caption: (A) Directed evolution of enzymes with the assistance of FACS and genetically encoded biosensors. (B) Library construction and high-throughput screening to direct the evolution of the metabolic pathway with the assistance of biosensors. (C) Whole genome-directed evolution with the assistance of whole-cell biosensors in multi-well plates to avoid the accumulation of mutations in biosensors. (D) Continuous directed evolution with simultaneous mutation and selection in the cell growth process. Higher IPP production would generate lower expression levels of MutD5 and RFP (red fluorescence protein), resulting in the accumulation of positive mutations after screening the low red fluorescent cells
